Diagram shows the cell signaling pathways, which were involved in postconditioning
Ischemic postconditioning as a novel avenue to protect against brain injury after stroke. Heng Zhao. J Cereb Blood Flow Metab. ;29(5):873-885. PMC2736291, Figure 2

The diagram shows the cell signaling pathways, which were involved in postconditioning. Reperfusion after stroke leads to ROS eruption, which causes dysfunction of the Akt cell signaling pathway, increases δ PKC activity, although decreases ε PKC activity; in addition, ROS also activates JNK and ERK activity. Furthermore, the Akt pathway is associated with the JNK and ERK pathways. The PI3K–Akt inhibition directly results in dephosphorylation of GSK3β and β-catenin degradation, and indirectly causes cytochrome c release and caspase-s activity. ε PKC may activate KATP channel resulting in neuroprotection. ROS, reactive oxygen species; Cyto C, cytochrome c; Cas-3, caspase-3; GSK 3 β, glycogen synthase kinase 3β; PI3K, phosphoinositide 3-kinase; PKC, protein kinase C; P-Akt, phosphorylated Akt; P-PTEN, phosphorylated phosphatase and tensin homolog deleted on chromosome 10; P-PDK1, phosphorylated phosphoinositide-dependent protein kinase-1; JNK, c-Jun N-terminal kinases; ERK, extracellular signal-regulated kinases; KATP channels, ATP-sensitive potassium channels.

Candidate Homo sapiens genes, from OCR of the figure and alias matching: PTEN, PDK1, BAD, GSK3B, CTNNB1
